SPZ1: innate immunity interactions
Curated in InnateDB. Organism: Homo sapiens.

APP physically associates with SPZ1 (physical association). protein array, PMID 21832049